DAGLB (Diacylglycerol lipase-beta, Q8NCG7), Homo sapiens
========================================================

Lipid metabolism enzyme curated in SwissLipids (SLP:000000322). Curated reactions: 6.

1. 1-octadecanoyl-2-(5Z,8Z,11Z,14Z-eicosatetraenoyl)-sn-glycerol + H2O => 2-(5Z,8Z,11Z,14Z)-eicosatetraenoylglycerol + octadecanoate + H+ (RHEA:38508)
2. 1,2-di-(9Z-octadecenoyl)-sn-glycerol + H2O => 2-(9Z)-octadecenoylglycerol + (9Z)-octadecenoate + H+ (RHEA:38512)
3. H2O + 1-(9Z-octadecenoyl)-2-(5Z,8Z,11Z,14Z-eicosatetraenoyl)-sn-glycerol => 2-(5Z,8Z,11Z,14Z)-eicosatetraenoylglycerol + (9Z)-octadecenoate + H+ (RHEA:38516)
4. H2O + 1-(9Z-octadecenoyl)-2-octadecanoyl-sn-glycerol => H+ + (9Z)-octadecenoate + 2-octadecanoyl-sn-glycerol (RHEA:38520)
5. H2O + 1-(9Z-octadecenoyl)-2-(9Z,12Z-octadecadienoyl)-sn-glycerol => (9Z)-octadecenoate + 2-(9Z,12Z-octadecadienoyl)-sn-glycerol + H+ (RHEA:38524)
6. 1-(9Z)-octadecenoyl-2-O-(5Z,8Z,11Z,14Z)-eicosatetraenyl-sn-glycerol + H2O => 2-O-(5Z,8Z,11Z,14Z)-eicosatetraenylglycerol + H+ + (9Z)-octadecenoate (RHEA:38528)